Regulon: BgaR regulon
Species: Bifidobacterium longum NCC2705
Database: RegPrecise 3
Biological process: Galactosides utilization
Effector: Beta-galactosides
Regulator family: LacI
Regulator locus tag: BL1171
Regulog: BgaR - Bifidobacteriaceae
Regulator type: Transcription factor
Size: 7 genes in 5 operons
Method: comparative genomics reconstruction; positions are relative to the first gene's start codon

Regulated operons:
- bgaY-bgaZ-bgaB. Site: TGATGATAACGCAAACATTT at -44 (score 5.8). Genes: bgaY (BL1170): Putative beta-galactoside ABC transport system, permease component 2; bgaZ (BL1169): Putative beta-galactoside ABC transport system, permease component 1; bgaB (BL1168): Beta-galactosidase (EC 3.2.1.23).
- abfA1. Site: TTATGTTTACGCAAACACGA at -71 (score 5.8). Genes: abfA1 (BL1166): Alpha-N-arabinofuranosidase (EC 3.2.1.55).
- bgaX. Site: TCGTGTTTGCGTAAACATAA at -108 (score 5.8). Genes: bgaX (BL1165): Putative beta-galactoside ABC transport system, periplasmic component.
- bgaX. Site: AGATGTTATCGCAACCATAG at -170 (score 5.3). Genes: bgaX (BL1164): Putative beta-galactoside ABC transport system, periplasmic component.
- bgaR. Site: AAATGTTTGCGTTATCATCA at -192 (score 5.8). Genes: bgaR (BL1171): Transcriptional regulator for beta-galactosides utilization, LacI family.
